Pyridoxine 5'-phosphate synthase (gene PDXJ, UniProt A7H2E1, HMDBP12848); also called PNP synthase

Organism: Campylobacter jejuni subsp. doylei 269.97
EC: 2.6.99.2
Specific function: Catalyzes the complicated ring closure reaction between the two acyclic compounds 1-deoxy-D-xylulose-5-phosphate (DXP) and 3-amino-2-oxopropyl phosphate (1-amino-acetone-3-phosphate or AAP) to form pyridoxine 5'-phosphate (PNP) and inorganic phosphate.
Domains: PdxJ (PF03740)

Pathways:
Biosynthesis of cofactors (map01240); pyridoxine 5'-phosphate biosynthesis; Vitamin B6 metabolism (map00750)

Associated metabolites:
D-Erythrose

Gene Ontology:
Biological process: pyridoxine biosynthetic process
Cellular component: cytoplasm
Molecular function: pyridoxine 5'-phosphate synthase activity